Organism: Homo sapiens
Source: iPTMnet

Substrates (phosphorylation sites) (1):
- SMAD2 (SMAD family member 2): S240 (PRO); PMID 11027280

Enzyme: PR:000003197
